isopenicillin-N N-acyltransferase like protein
KEGG ortholog K19200
Symbol: IAL

Pathways:
  Penicillin and cephalosporin biosynthesis (map00311)
  Metabolic pathways (map01100)
  Biosynthesis of secondary metabolites (map01110)

Functional classification:
  KEGG Orthology (KO) > Brite Hierarchies > Protein families: metabolism > Peptidases and inhibitors
  Peptidases and inhibitors > Cysteine peptidases > Family C45

References:
  Sprote P et al. Identification of the novel penicillin biosynthesis gene aatB of Aspergillus nidulans and its putative evolutionary relationship to this fungal secondary metabolism gene cluster. Mol Microbiol 70:445-61 (2008) doi:10.1111/j.1365-2958.2008.06422.x
  Garcia-Estrada C et al. Molecular characterization of a fungal gene paralogue of the penicillin penDE gene of Penicillium chrysogenum. BMC Microbiol 9:104 (2009) doi:10.1186/1471-2180-9-104
